MNXR185041: reaction in the MetaNetX namespace

Reaction: ACYL-COA + a 1-alkyl-sn-glycerol 3-phosphate = CoA + 1-Alkyl-2-acyl-glycerol-3-phosphate
Not balanced or not checked.
Compounds:
- ACYL-COA (MNXM491059; seedM:cpd22234), C22H31N7O17P3S*, charge -4, SMILES [*]C(=O)SCCNC(=O)CCNC(=O)[C@H](O)C(C)(C)COP(=O)([O-])OP(=O)([O-])OC[C@H]1O[C@@H](N2C=NC3=C(N)N=CN=C32)[C@H](O)[C@@H]1OP(=O)([O-])[O-]
- a 1-alkyl-sn-glycerol 3-phosphate (MNXM730105; metacycM:1-Alkyl-sn-glycerol-3-phosphates), C4H8O6P*, charge -2, SMILES [*]COC[C@@H](O)COP(=O)([O-])[O-]
- CoA (MNXM727276; chebi:57287), C21H32N7O16P3S, charge -4, SMILES CC(C)(COP(=O)([O-])OP(=O)([O-])OC[C@H]1O[C@@H](N2C=NC3=C2N=CN=C3N)[C@H](O)[C@@H]1OP(=O)([O-])[O-])[C@@H](O)C(=O)NCCC(=O)NCCS
- 1-Alkyl-2-acyl-glycerol-3-phosphate (MNXM744240; seedM:cpd36459), C5H7O7P*2, charge -2, SMILES [*]COC[C@H](COP(=O)([O-])[O-])OC([*])=O

The same reaction in each source database:
- ModelSEED rxn43247: ACYL-COA + 1-Alkyl-glycerol-3-phosphate = CoA + 1-Alkyl-2-acyl-glycerol-3-phosphate
